Organism: Mus musculus
Assembly: Heterodimer

Components:
- Cdk5 (Cyclin-dependent kinase 5, UniProt P49615), 1 copy
- Cdk5r1 processed chain (Cyclin-dependent kinase 5 activator 1, UniProt P61809-PRO_0000004797), 1 copy

EC: 2.7.11
Evidence: physical interaction evidence used in manual assertion (ECO:0000353); intact:EBI-7840587
References: PMID 18507738

Complex: Cyclin-dependent protein kinase 5 holoenzyme complex, p25 variant
Complex Portal accession: CPX-3144
Also called: CDK5-p25 complex; cyclin-dependent kinase 5 complex; Cyclin-dependent kinase 5/CDK5 activator 1; CDK5-CD5R1(p25) complex

A proline-directed serine/threonine kinase complex that functions in neuronal activities unrelated to cell-cycle progression, including neuronal migration during the development of the central nervous system, dendritic spine morphogenesis, cortical lamination, fasciculation of axon fibres, synaptic activity, neuronal survival, and neuronal cell death in post-mitotic neurons. Phosphorylates cytoskeletal proteins. Participates in the regulation of the circadian clock by modulating the function of CLOCK protein (O08785). Unlike most CDKs, CDK5 is directly activated by the specific activators CDK5R1 (P61809) and CDK5R2 (O35926). Although cyclin I (Q9Z2V9) appears to be involved in the activation of CDK5 in the anti-apoptotic pathway (PMID:19729834) direct binding assays have yet to be published. Predominantly nuclear. The variant p35-CDK5 (CPX-3143) is cytoplasmic, in association with plasma membrane.

Gene Ontology: regulation of neuron maturation (GO:0014041); regulation of circadian rhythm (GO:0042752); neuron development (GO:0048666); regulation of synaptic activity (GO:0060025); regulation of dendritic spine morphogenesis (GO:0061001); regulation of neuron death (GO:1901214); central nervous system neuron development (GO:0021954); layer formation in cerebral cortex (GO:0021819); cyclin-dependent protein serine/threonine kinase activity (GO:0004693); cyclin-dependent protein kinase holoenzyme complex (GO:0000307); cyclin-dependent protein kinase 5 holoenzyme complex (GO:0016533)